Pyridoxine 5'-phosphate biosynthesis in Pelagibacter ubique (strain HTCC1062)

Class: Cofactor biosynthesis

Sub-pathway: pyridoxine 5'-phosphate from D-erythrose 4-phosphate
Step 5 of 5: Pyridoxine 5'-phosphate synthase, gene pdxJ (SAR11_1056), UniProt Q4FLS6, EC 2.6.99.2
  3-amino-2-oxopropyl phosphate + 1-deoxy-D-xylulose 5-phosphate = pyridoxine 5'-phosphate + phosphate + 2 H2O + H(+) [RHEA:15265]
  Location: Cytoplasm
  Evidence for the pathway: by sequence model
